EC 3.1.3.3: phosphoserine phosphatase (BRENDA) (part 2 of 2)
Reaction: O-phospho-L(or D)-serine + H2O = L(or D)-serine + phosphate

Cascales-Minana, B.; Munoz-Bertomeu, J.; Flores-Tornero, M.; Anoman, A.D.; Pertusa, J.; Alaiz, M.; Osorio, S.; Fernie, A.R.; Segura, J.; Ros, R. The phosphorylated pathway of serine biosynthesis is essential both for male gametophyte and embryo development and for root growth in Arabidopsis (2013), Plant Cell, 25, 2084-2101.
Organisms: Arabidopsis thaliana
Function: physiological function (the embryo-lethal phenotype of isoform psp1 mutants can be complemented with PSP1 cDNA under the control of Pro35S. However, this construct is poorly expressed in the anther tapetum, and does not complement mutant fertility. Microspore development in psp1.1/psp1.1 mutants expressing Pro35S:PSP1 arrest at the polarized stage. The tapetum from these lines displays delayed and irregular development. In addition to embryo death and male sterility, conditional psp1 mutants display a short-root phenotype, which is reverted in the presence of serine)
Source tissue: embryo (enzyme plays a crucial role in embry, pollen and root development); pollen (enzyme plays a crucial role in embry, pollen and root development); root (enzyme plays a crucial role in embry, pollen and root development)
Names used: PSP1

Sato, K.; Masuda, T.; Hu, Q.; Tobo, T.; Kidogami, S.; Ogawa, Y.; Saito, T.; Nambara, S.; Komatsu, H.; Hirata, H.; Sakimura, S.; Uchi, R.; Hayashi, N.; Iguchi, T.; Eguchi, H.; Ito, S.; Nakagawa, T.; Mimori, K. Phosphoserine phosphatase is a novel prognostic biomarker on chromosome 7 in colorectal cancer (2017), Anticancer Res., 37, 2365-2371 .
Organisms: Homo sapiens
Protein: PSPH (P78330)
Natural substrates and products: 3-phospho-L-serine + H2O -> L-serine + phosphate
Source tissue: colorectal cancer cell
Application: medicine (the enzyme is a prognostic biomarker in colorectal cancer and positively correlated with depth of invasion and distant metastasis)
Names used: PSPH

Li, X.; Xun, Z.; Yang, Y. Inhibition of phosphoserine phosphatase enhances the anticancer efficacy of 5-fluorouracil in colorectal cancer (2016), Biochem. Biophys. Res. Commun., 477, 633-639 .
Organisms: Homo sapiens
Protein: PSPH (P78330)
Natural substrates and products: 3-phospho-L-serine + H2O -> L-serine + phosphate
Source tissue: colorectal cancer cell; HCT-116 cell; HT-29 cell; SW-480 cell
Application: medicine (enzyme inhibition enhances the anticancer efficacy of 5-fluorouracil in colorectal cancer)
Names used: PSPH

Grant, G.A. Regulatory mechanism of Mycobacterium tuberculosis phosphoserine phosphatase SerB2 (2017), Biochemistry, 56, 6481-6490 .
Organisms: Mycobacterium tuberculosis
Protein: serB2 (O53289)
Natural substrates and products: O-phospho-D-serine + H2O => D-serine + phosphate; O-phospho-L-serine + H2O => L-serine + phosphate
Metals and ions: Mg2+ (required)
Inhibitors (-): L-serine (L-serine is an allosteric feedback inhibitor that acts by decreasing the affinity of the substrate for the enzyme); phosphate
Ki: 0.019 mM for L-serine (at pH 7.0, temperature not specified in the publication)
IC50: 0.00078 mM for L-serine (at pH 7.0, temperature not specified in the publication)
KM: 0.38 mM for O-phospho-L-serine (at pH 7.0, temperature not specified in the publication)
kcat: 18.6 s-1 for O-phospho-L-serine (at pH 7.0, temperature not specified in the publication)
kcat/KM: 49000 mM-1 s-1 for O-phospho-L-serine (at pH 7.0, temperature not specified in the publication)
Variants: D15A/E33A (the mutant shows reduced activity compared to the wild type enzyme); G18A/G108A (the mutant shows reduced activity compared to the wild type enzyme)
Cloning: expressed in Escherichia coli BL21(DE3) cells
Names used: PSP; SerB2

Kim, K.T.; Chiba, Y.; Arai, H.; Ishii, M. Discovery of an intermolecular disulfide bond required for the thermostability of a heterodimeric protein from the thermophile Hydrogenobacter thermophilus (2016), Biosci. Biotechnol. Biochem., 80, 232-240 .
Organisms: Hydrogenobacter thermophilus, Hydrogenobacter thermophilus DSM 6534
Natural substrates and products: O-phospho-L-serine + H2O -> L-serine + phosphate [Hydrogenobacter thermophilus, Hydrogenobacter thermophilus DSM 6534]
Thermal stability: 70-90 °C (the enzyme activity remains stable after 10 min at 70-80°C and drops with further increasing temperature (about 80% activity at 85°C and about 10% activity at 90°C)) [Hydrogenobacter thermophilus]
Cloning: expressed in Escherichia coli BL21-Codon Plus (DE3)-RIL cells [Hydrogenobacter thermophilus]
Purification: Q-Sepharose column chromatography, butyl-Toyopearl column chromatography, and MonoQ column chromatography [Hydrogenobacter thermophilus]
Names used: iPSP1 (isoform) [Hydrogenobacter thermophilus]; iPSP2 (isoform) [Hydrogenobacter thermophilus]; metal-independent phosphoserine phosphatase [Hydrogenobacter thermophilus]; pspA (isoform) [Hydrogenobacter thermophilus]; pspB (isoform) [Hydrogenobacter thermophilus]

Chiba, Y.; Yoshida, A.; Shimamura, S.; Kameya, M.; Tomita, T.; Nishiyama, M.; Takai, K. Discovery and analysis of a novel type of the serine biosynthetic enzyme phosphoserine phosphatase in Thermus thermophilus (2018), FEBS J., 286, 726-736 .
Organisms: Thermus thermophilus
Natural substrates and products: O-phospho-D-serine + H2O -> D-serine + phosphate; O-phospho-L-serine + H2O -> L-serine + phosphate
Substrates and products: no activity with O-phospho-L-tyrosine, 4-nitrophenyl phosphate, pyridoxal 5'-phosphate, D-glucose 6-phosphate, an D-fructose 6-phosphate; O-phospho-D-serine + H2O -> D-serine + phosphate (highest activity); O-phospho-L-serine + H2O -> L-serine + phosphate (high activity); O-phospho-L-threonine + H2O -> L-threonine + phosphate (lowest activity)
Metals and ions: Co2+ (may replace Mg2+ (80% activity at 1 mM)); Mg2+ (required (100% activity at 1 mM))
Inhibitors (-): Ca2+ (less than 50% activity at 1 mM); Cu2+ (less than 50% activity at 1 mM); EDTA (about 80% inhibition at 5 mM); Mn2+ (less than 50% activity at 1 mM); Zn2+ (less than 50% activity at 1 mM)
KM: 0.25 mM for O-phospho-L-serine (at pH 7.0 and 70°C)
kcat: 1506 s-1 for O-phospho-L-serine (at pH 7.0 and 70°C)
Subunits: homodimer (2 * 27436, calculated from SDS-PAGE)
Molecular weight: 52100 Da (gel filtration)
Cloning: expressed in Escherichia coli BL21 Star (DE3) cells
Purification: DE52 column chromatography, butyl-Toyopearl column chromatography, MonoQ column chromatography, and Superdex 200 gel filtration
Names used: PSP

Samuilov, S.; Rademacher, N.; Brilhaus, D.; Flachbart, S.; Arab, L.; Kopriva, S.; Weber, A.P.M.; Mettler-Altmann, T.; Rennenberg, H. Knock-down of the phosphoserine phosphatase gene effects rather N- than S-metabolism in Arabidopsis thaliana (2018), Front. Plant Sci., 9, 1830 .
Organisms: Arabidopsis thaliana
Protein: ecotype Col-0
Natural substrates and products: 3-phospho-D-serine + H2O -> D-serine + phosphate; 3-phospho-L-serine + H2O -> L-serine + phosphate
Function: malfunction (enzyme knock-down disturbs nitrogen metabolism but does not disturb glycine and serine synthesis or sulfur assimilation and metabolism. Enzyme knock-down induces additional defense mechanisms against cadmium toxicity)
Names used: PSP

Janczarek, M.; Vinardell, J.M.; Lipa, P.; Karas, M. Hanks-type Serine/threonine protein kinases and phosphatases in bacteria roles in signaling and adaptation to various environments (2018), Int. J. Mol. Sci., 19, 2872-2901 .
Organisms: Bacillus subtilis, Bacillus subtilis 168
Protein: rsbP (O07014), rsbX (P17906), rsbU (P40399) [Bacillus subtilis, Bacillus subtilis 168]
Natural substrates and products: O-phospho-L(or D)-serine + H2O -> L(or D)-serine + phosphate [Bacillus subtilis, Bacillus subtilis 168]; [RsbS]-serine/threonine phosphate + H2O -> [RsbS]-serine/threonine + phosphate [Bacillus subtilis, Bacillus subtilis 168]; [RsbV]-serine/threonine phosphate + H2O -> [RsbV]-serine/threonine + phosphate [Bacillus subtilis, Bacillus subtilis 168]; [TsbR]-serine/threonine phosphate + H2O -> [TsbR]-serine/threonine + phosphate [Bacillus subtilis, Bacillus subtilis 168]
Function: metabolism (Hanks-type STKs and STPs play an essential role in the regulation of various cellular processes, by reversibly phosphorylating many protein targets, among them several regulatory proteins of other signaling cascades. High complexity of bacterial regulatory network, in which the crosstalk between STK/STP signaling enzymes, components of bacterial two-component systems (TCSs), and the translational machinery occurs. Physiological processes regulated by bacterial Hanks-type STKs and STPs in different bacteria, overview) [Bacillus subtilis]; physiological function (reversible phosphorylation is a key mechanism that enables bacteria to sense and respond to changing environmental conditions. The corresponding kinase to enzyme PrpC is kinase RsbB. Enzyme RsbX is a PPM phosphatase. The phosphoserine phosphatase is involved in sigma B regulation and stress response) [Bacillus subtilis]; physiological function (reversible phosphorylation is a key mechanism that enables bacteria to sense and respond to changing environmental conditions. The corresponding kinase to enzyme PrpC is kinase RsbV. Enzyme RsbU is a PPM phosphatase. The phosphoserine phosphatase is involved in energy stress response) [Bacillus subtilis]; physiological function (reversible phosphorylation is a key mechanism that enables bacteria to sense and respond to changing environmental conditions. The corresponding kinase to enzyme PrpC is kinase RsbV. Enzyme RsbU is a PPM phosphatase. The phosphoserine phosphatase is involved in sigma B regulation and stress response) [Bacillus subtilis]
Names used: BSU04700 [Bacillus subtilis]; BSU04740 [Bacillus subtilis]; BSU34110 [Bacillus subtilis]; cf. EC 3.1.3.16 [Bacillus subtilis]; phosphoserine phosphatase RsbP (UniProt) [Bacillus subtilis]; phosphoserine phosphatase RsbU (UniProt) [Bacillus subtilis]; phosphoserine phosphatase RsbX (UniProt) [Bacillus subtilis]; RsbP [Bacillus subtilis]; RsbU [Bacillus subtilis]; RsbX [Bacillus subtilis]; serine/threonine protein phosphatase [Bacillus subtilis]; sigma-B negative effector (UniProt) [Bacillus subtilis]; StP [Bacillus subtilis]; yvfP [Bacillus subtilis]

Kim, K.; Chiba, Y.; Kobayashi, A.; Arai, H.; Ishii, M. Phosphoserine phosphatase is required for serine and one-carbon unit synthesis in Hydrogenobacter thermophilus (2017), J. Bacteriol., 199, e00409-17 .
Organisms: Hydrogenobacter thermophilus, Hydrogenobacter thermophilus TK-6
Protein: IAM 12695, DSMZ 6534 [Hydrogenobacter thermophilus, Hydrogenobacter thermophilus TK-6]
Natural substrates and products: O-phospho-L-serine + H2O -> L-serine + phosphate [Hydrogenobacter thermophilus, Hydrogenobacter thermophilus TK-6]
Names used: iPSP [Hydrogenobacter thermophilus]; metal-independent PSP [Hydrogenobacter thermophilus]; pspA (catalytic subunit) [Hydrogenobacter thermophilus]

Krachtus, D.; Smith, J.C.; Imhof, P. Quantum mechanical/molecular mechanical analysis of the catalytic mechanism of phosphoserine phosphatase (2018), Molecules, 23, 3342 .
Organisms: Methanocaldococcus jannaschii, Methanocaldococcus jannaschii ATCC 43067
Protein: MJ1594 (Q58989) [Methanocaldococcus jannaschii, Methanocaldococcus jannaschii ATCC 43067]
Natural substrates and products: O-phospho-D-serine + H2O -> D-serine + phosphate [Methanocaldococcus jannaschii, Methanocaldococcus jannaschii ATCC 43067]; O-phospho-L-serine + H2O -> L-serine + phosphate [Methanocaldococcus jannaschii, Methanocaldococcus jannaschii ATCC 43067]
Metals and ions: Mg2+ (dependent on) [Methanocaldococcus jannaschii]
Inhibitors (-): Ca2+ [Methanocaldococcus jannaschii]
Names used: PSP [Methanocaldococcus jannaschii]

Ozeki, Y.; Sekine, M.; Fujii, K.; Watanabe, T.; Okayasu, H.; Takano, Y.; Shinozaki, T.; Aoki, A.; Akiyama, K.; Homma, H.; Shimoda, K. Phosphoserine phosphatase activity is elevated and correlates negatively with plasma D-serine concentration in patients with schizophrenia (2016), Psychiatry Res., 237, 344-350 .
Organisms: Homo sapiens
Protein: PSPH (P78330)
Natural substrates and products: O-phospho-D-serine + H2O -> D-serine + phosphate; O-phospho-L-serine + H2O -> L-serine + phosphate
Expression: up-regulated (the enzyme activity is elevated in patients with schizophrenia, especially in male patients)
Source tissue: peripheral blood mononuclear cell
Names used: PSP

Pierson, E.; Haufroid, M.; Gosain, T.P.; Chopra, P.; Singh, R.; Wouters, J. Identification and repurposing of trisubstituted harmine derivatives as novel inhibitors of Mycobacterium tuberculosis phosphoserine phosphatase (2020), Molecules, 25, 415.
Organisms: Mycobacterium tuberculosis, Mycobacterium tuberculosis H37Rv
Protein: serB2 (O53289) [Mycobacterium tuberculosis, Mycobacterium tuberculosis H37Rv]
Substrates and products: O-phospho-L-serine + H2O -> L-serine + phosphate [Mycobacterium tuberculosis, Mycobacterium tuberculosis H37Rv]
Inhibitors (-): 1-methyl-7-(3-methylbutoxy)-2,9-bis(3-methylbutyl)-9H-pyrido[3,4-b]indol-2-ium bromide (competitive, compound inhibits the growth of Mycobacterium tuberculosis) [Mycobacterium tuberculosis]; 7-(cyclohexylmethoxy)-9-(cyclohexylmethyl)-1-methyl-2-(2-cyclohexylethyl)-beta-carboline (competitive, compound inhibits the growth of Mycobacterium tuberculosis) [Mycobacterium tuberculosis]; 7-(cyclohexylmethoxy)-9-(cyclohexylmethyl)-1-methyl-2-(2-phenylethyl)-9H-pyrido[3,4-b]indol-2-ium bromide (competitive, compound inhibits the growth of Mycobacterium tuberculosis) [Mycobacterium tuberculosis]; 9-benzyl-7-(benzyloxy)-1-methyl-2-[2-(naphthalen-2-yl)ethyl]-9H-pyrido[3,4-b]indol-2-ium bromide (competitive, compound inhibits the growth of Mycobacterium tuberculosis) [Mycobacterium tuberculosis]
Ki: 0.00175 mM for 7-(cyclohexylmethoxy)-9-(cyclohexylmethyl)-1-methyl-2-(2-cyclohexylethyl)-beta-carboline (pH 7.4, 37°C, Hill coefficient 1.78) [Mycobacterium tuberculosis]; 0.00327 mM for 7-(cyclohexylmethoxy)-9-(cyclohexylmethyl)-1-methyl-2-(2-phenylethyl)-9H-pyrido[3,4-b]indol-2-ium bromide (pH 7.4, 37°C, Hill coefficient 2.39) [Mycobacterium tuberculosis]; 0.00666 mM for 9-benzyl-7-(benzyloxy)-1-methyl-2-[2-(naphthalen-2-yl)ethyl]-9H-pyrido[3,4-b]indol-2-ium bromide (pH 7.4, 37°C, Hill coefficient 1.42) [Mycobacterium tuberculosis]; 0.0183 mM for 1-methyl-7-(3-methylbutoxy)-2,9-bis(3-methylbutyl)-9H-pyrido[3,4-b]indol-2-ium bromide (pH 7.4, 37°C, Hill coefficient 1.45) [Mycobacterium tuberculosis]
Cloning: expression in Escherichia coli [Mycobacterium tuberculosis]
Application: analysis (application of a malachite green-based phosphatase assay for screening of inhibitors) [Mycobacterium tuberculosis]
Names used: SerB2 [Mycobacterium tuberculosis]